MNXR199991: reaction in the MetaNetX namespace

Reaction: 4'-methoxyviridicatin (MNXM1100808) + 3 H(+) (MNXM1) + O2 (MNXM735438) + 2 NADPH (MNXM738702) = yaequinolone A2 (MNXM1559863) + 2 NADP(+) (MNXM5) + H2O (WATER)
Mass and charge balanced.
Compounds:
- 4'-methoxyviridicatin (MNXM1100808; chebi:193536), C16H12NO3, charge -1, SMILES COC1=CC=C(C2=C([O-])C(=O)NC3=C2C=CC=C3)C=C1
- H(+) (MNXM1; mnx:PROTON), H, charge 1, SMILES [H+]
- O2 (MNXM735438; chebi:15379), O2, charge 0, SMILES O=O
- NADPH (MNXM738702; chebi:57783), C21H26N7O17P3, charge -4, SMILES NC(=O)C1=CN([C@@H]2O[C@H](COP(=O)([O-])OP(=O)([O-])OC[C@H]3O[C@@H](N4C=NC5=C4N=CN=C5N)[C@H](OP(=O)([O-])[O-])[C@@H]3O)[C@@H](O)[C@H]2O)C=CC1
- yaequinolone A2 (MNXM1559863; metacycM:CPD-25949), C16H15NO4, charge 0, SMILES COC1=CC=C([C@@]2(O)C3=C(C=CC=C3)NC(=O)[C@@H]2O)C=C1
- NADP(+) (MNXM5; chebi:58349), C21H25N7O17P3, charge -3, SMILES NC(=O)C1=CC=C[N+]([C@@H]2O[C@H](COP(=O)([O-])OP(=O)([O-])OC[C@H]3O[C@@H](N4C=NC5=C4N=CN=C5N)[C@H](OP(=O)([O-])[O-])[C@@H]3O)[C@@H](O)[C@H]2O)=C1
- H2O (WATER; mnx:WATER), H2O, charge 0, SMILES [H]O[H]
EC numbers: 1.14.13

The same reaction in each source database:
- MetaCyc RXN-23349: 4'-methoxyviridicatin + dioxygen + 2 NADPH + 3 H+ => yaequinolone A2 + H2O + 2 NADP+
